A biochemical reaction

Equation:
D-Ribose 5-phosphate + D-Glyceraldehyde 3-phosphate + Ammonia <=> Pyridoxal phosphate + 4 H2O + Orthophosphate

Compounds:
- H2O (C00001, H2O)
- Orthophosphate (C00009, H3PO4)
- Ammonia (C00014, NH3)
- Pyridoxal phosphate (C00018, C8H10NO6P)
- D-Ribose 5-phosphate (C00117, C5H11O8P)
- D-Glyceraldehyde 3-phosphate (C00118, C3H7O6P)

Substrate-product pairs:
- Pyridoxal phosphate / D-Glyceraldehyde 3-phosphate (RC01783)
- Pyridoxal phosphate / D-Ribose 5-phosphate (RC03049)

The reaction described above: D-ribose 5-phosphate,D-glyceraldehyde 3-phosphate pyridoxal 5'-phosphate-lyase
KEGG reaction R10088

Enzymes:
- pyridoxal 5'-phosphate synthase (glutamine hydrolysing) (EC 4.3.3.6)

Comment:
- the second step of two-step reaction (see R10089, R00256+R10088)

Cross-references:
- RHEA: 26408
